MNXR99109: Octadecanoate (n-C18:0) exchange

Reaction: octadecanoate (MNXM236) [side 1] = octadecanoate (MNXM236) [side 2]
Mass and charge balanced. Transport between compartments.
Compounds:
- octadecanoate (MNXM236; chebi:25629), C18H35O2, charge -1, SMILES CCCCCCCCCCCCCCCCCC(=O)[O-]

The same reaction in each source database:
- BiGG EX_ocdca_e (Octadecanoate (n-C18:0) exchange): Octadecanoate (n-C18:0) [model boundary] = Octadecanoate (n-C18:0) [extracellular]
- BiGG FA180h (Fatty acid transport (18:0)): Octadecanoate (n-C18:0) [cytosol] = Octadecanoate (n-C18:0) [chloroplast]
- BiGG OCDCAt (Octadecanoate n C180 transport in via uniport): Octadecanoate (n-C18:0) [cytosol] = Octadecanoate (n-C18:0) [extracellular]
- BiGG OCDCAtexi (Octadecanoate transport via facilitated irreversible diffusion (extracellular to periplasm)): Octadecanoate (n-C18:0) [periplasm] = Octadecanoate (n-C18:0) [extracellular]
- Rhea 39807: octadecanoate(in) = octadecanoate(out)
- ModelSEED rxn09034 (Octadecanoate transport via facilitated irreversible diffusion (extracellular to periplasm); OCDCAtexi; Octadecanoate (n-C18:0) transport in via uniport; Octadecanoate transport via facilitated irreversible diffusion; Transport of fatty acids; fatty acid transport (18:0)): ocdca [inside] = ocdca [outside]
- ModelSEED rxn09669 (TRANS-RXNAVI-26408.ce.brachyexp.STEARIC_ACID_STEARIC_ACID; Octadecanoate (n-C18:0) transport in via uniport; Octadecanoate transport via facilitated irreversible diffusion; Transport of fatty acids; fatty acid transport (18:0)): ocdca [outside] = ocdca [inside]
- ModelSEED rxn34366 (fatty acid transport (18:0); Octadecanoate (n-C18:0) transport in via uniport; Octadecanoate transport via facilitated irreversible diffusion; R_FA180h; Transport of fatty acids): ocdca [outside] = ocdca [inside]
- VMH HMR_9792: octadecanoate (n-C18:0) [lysosome] => octadecanoate (n-C18:0) [cytosol]
- VMH OCDCAtex: octadecanoate (n-C18:0) [extracellular] => octadecanoate (n-C18:0) [periplasm]
- VMH OCDCAtr: octadecanoate (n-C18:0) [extracellular] => octadecanoate (n-C18:0) [cytosol]
- VMH OCDCAtrpp: octadecanoate (n-C18:0) [periplasm] => octadecanoate (n-C18:0) [cytosol]
